Organism: Bos taurus
Type: enzyme
EC: 1.11.1.9, 1.11.1.12
General function: Posttranslational modification, protein turnover, chaperones
Specific function: Protects the hemoglobin in erythrocytes from oxidative breakdown.

Reactions
2 Glutathione + Hydrogen peroxide => Oxidized glutathione + 2 Water
15(S)-HPETE + 2 Glutathione => 15(S)-HETE + Oxidized glutathione + Water

Associated metabolites
Glutathione; Selenium; Selenocysteine

Protein: Glutathione peroxidase 1 (gene GPX1, UniProt P00435, BMDBP00544)